Szappanos2011_GeneticInteractionNetwork_YeastMetabolism (BioModels MODEL1107190000): NAD Biosynthesis
Organism: Saccharomyces cerevisiae
24 reactions and 13 genes.

1. NAD diphosphatase peroxisomal (NADDPp), EC 3.6.1.22
   H2O + NAD+ -> AMP + 2 H + NMN  (peroxisome)
   Genes: NPY1 [YGL067W]

2. NAD kinase (NADK), EC 2.7.1.23
   ATP + NAD+ -> ADP + H + NADP+  (cytosol)
   Genes: UTR1 [YJR049C] or YEF1 [YEL041W] or POS5 [YPL188W]

3. NAD kinase mitochondrial (NADKm), EC 2.7.1.23
   ATP + NAD+ -> ADP + H + NADP+  (mitochondria)
   Genes: YEF1 [YEL041W] or UTR1 [YJR049C] or POS5 [YPL188W]

4. NAD nucleosidase (NADN), EC 3.2.2.5
   H2O + NAD+ -> ADPribose + H + Nicotinamide  (cytosol)

5. nicotinamidase reversible (NNAMr), EC 3.5.1.19
   H2O + Nicotinamide -> Nicotinate + Ammonium  (cytosol)
   Genes: PNC1 [YGL037C]

6. NAPRTase (NAPRT), EC 2.4.2.11
   H + Nicotinate + 5 Phospho alpha D ribose 1 diphosphate -> Nicotinate D ribonucleotide + Diphosphate  (cytosol)
   Genes: NPT1 [YOR209C]

7. nicotinate nucleotide adenylyltransferase (NNAT), EC 2.7.7.18
   ATP + H + Nicotinate D ribonucleotide -> Deamino NAD + Diphosphate  (cytosol)
   Genes: NMA1 [YLR328W] or NMA2 [YGR010W]

8. NAD synthase nh3 (NADS1), EC 6.3.1.5
   ATP + Deamino NAD + Ammonium -> AMP + H + NAD+ + Diphosphate  (cytosol)
   Genes: QNS1 [YHR074W]

9. Nicotinamide N methyltransferase (NNMT), EC 2.1.1.1
   S Adenosyl L methionine + Nicotinamide -> 1 Methylnicotinamide + S Adenosyl L homocysteine  (cytosol)
   Genes: NNT1 [YLR285W]

10. NAD nucleosidase mitochondrial (NADNm), EC 3.2.2.5
   H2O + NAD+ -> ADPribose + H + Nicotinamide  (mitochondria)

11. nicotinamidase reversible mitochondrial (NNAMrm), EC 3.5.1.19
   H2O + Nicotinamide <-> Nicotinate + Ammonium  (mitochondria)
   Genes: PNC1 [YGL037C]

12. NAPRTase mitochondrial (NAPRTm), EC 2.4.2.11
   H + Nicotinate + 5 Phospho alpha D ribose 1 diphosphate -> Nicotinate D ribonucleotide + Diphosphate  (mitochondria)
   Genes: NPT1 [YOR209C]

13. nicotinate nucleotide adenylyltransferase mitochondrial (NNATm), EC 2.7.7.18
   ATP + H + Nicotinate D ribonucleotide -> Deamino NAD + Diphosphate  (mitochondria)
   Genes: NMA1 [YLR328W] or NMA2 [YGR010W]

14. NADP phosphatase (NADPPPS), EC 3.1.3.-, 3.1.3.1, 3.1.3.2
   H2O + NADP+ -> NAD+ + Phosphate  (cytosol)

15. NADP phosphatase (NADPPPSm), EC 3.1.3.-, 3.1.3.1, 3.1.3.2
   H2O + NADP+ -> NAD+ + Phosphate  (mitochondria)

16. NAD synthase nh3 nuclear (NADS1n), EC 6.3.1.5
   ATP + Deamino NAD + Ammonium -> AMP + H + NAD+ + Diphosphate  (nucleus)
   Genes: QNS1 [YHR074W]

17. nicotinamide nucleotide adenylyltransferase mitochondrial (NMNATm), EC 2.7.7.1
   ATP + H + NMN -> NAD+ + Diphosphate  (mitochondria)
   Genes: NMA1 [YLR328W] or NMA2 [YGR010W]

18. nicotinate nucleotide diphosphorylase carboxylating (NNDPR), EC 2.4.2.19
   2 H + 5 Phospho alpha D ribose 1 diphosphate + Quinolinate -> CO2 + Nicotinate D ribonucleotide + Diphosphate  (cytosol)
   Genes: BNA6 [YFR047C]

19. nicotinate nucleotide diphosphorylase carboxylating mitochondrial (NNDPRm), EC 2.4.2.19
   2 H + 5 Phospho alpha D ribose 1 diphosphate + Quinolinate -> CO2 + Nicotinate D ribonucleotide + Diphosphate  (mitochondria)
   Genes: BNA6 [YFR047C]

20. purine nucleoside phosphorylase (PNP), EC 2.4.2.1
   Phosphate + N Ribosylnicotinamide -> H + Nicotinamide + alpha D Ribose 1 phosphate  (cytosol)

21. purine nucleoside phosphorylase Adenosine mitochondrial (PUNP1m), EC 2.4.2.1
   Adenosine + Phosphate <-> Adenine + alpha D Ribose 1 phosphate  (mitochondria)
   Genes: PNP1 [YLR209C]

22. purine nucleoside phosphorylase Guanosine mitochondrial (PUNP3m), EC 2.4.2.1
   Guanosine + Phosphate <-> Guanine + alpha D Ribose 1 phosphate  (mitochondria)
   Genes: PNP1 [YLR209C]

23. ribosylnicotinamide kinase (RNMK), EC 2.7.1.22
   ATP + N Ribosylnicotinamide -> ADP + H + NMN  (cytosol)
   Genes: NRK1 [YNL129W]

24. nicotinamide nucleotide adenylyltransferase (NMNAT), EC 2.7.7.1
   ATP + H + NMN -> NAD+ + Diphosphate  (cytosol)
   Genes: NMA1 [YLR328W] or NMA2 [YGR010W]